Organism: Homo sapiens
Type: enzyme
EC: 2.3.2.27
Location: Multi-pass membrane protein; Multi-pass membrane protein; Cytoplasmic vesicle membrane; Early endosome membrane
General function: Involved in zinc ion binding
Specific function: E3 ubiquitin-protein ligase which may be involved in endosomal trafficking. E3 ubiquitin ligases accept ubiquitin from an E2 ubiquitin-conjugating enzyme in the form of a thioester and then directly transfer the ubiquitin to targeted substrates
Domains: zf-C3HC4 (PF00097)

## Associated metabolites
Adenosine monophosphate; Pyrophosphate; Adenosine triphosphate; Phosphate

## Gene Ontology
Function: cation binding; binding; ion binding; metal ion binding; zinc ion binding; transition metal ion binding

## References
PMID 14702039, PMID 15489334, PMID 16428329

Protein: E3 ubiquitin-protein ligase MARCH3 (gene MARCH3, UniProt Q86UD3, HMDBP09264, locus 5q23.2); also called MARCH-III, Membrane-associated RING finger protein 3, Membrane-associated RING-CH protein III, RING finger protein 173